Curated chemical-gene interactions, Comparative Toxicogenomics Database
Organism: Homo sapiens

Interactions in context:
- CFTR protein mutant form results in increased import of the compound (PMID 15517342)

Compound: Electrolytes (MeSH D004573)
